Caption: Bioenergetics adaptations of astrocytes to neurotransmission. Synaptic cleft glutamate (Glu) released by the pre‐synaptic neuron acts on glutamate receptors (Glu‐R) placed in the post‐synaptic neurons, triggering the influx of Ca2+ (and Na+, not indicated) and causing plasma membrane depolarization, which is needed to propagate the nervous impulse (neuronal activity). To reset basal levels of glutamate in the synaptic cleft, it is taken up by astrocytes through glutamate transporters (Glu‐T), which require Na+ uptake. Astrocytes convert glutamate into glutamine (Gln), which is released and then taken up by neurons, which convert it back into glutamate (blue arrowed lines). The Na+/K+‐ATPase hydrolyses ATP to conserve its energy to reset Na+ (and K+) homeostasis. Such ATP can be obtained by glutamate oxidation in the tricarboxylic acid cycle in the mitochondria (m.). However, strong evidence indicates that glutamate uptake is coupled, via a yet unknown mechanism, with glucose conversion into lactate through the glycolytic pathway (red arrowed lines). Neuronal activity is also coupled with glucose uptake from the blood, and with glycogen conversion into lactate. As neuronal activity‐associated glycolytic activation in astrocytes is coupled with stoichiometric lactate release, it is likely that glycolytic‐derived ATP would be in charge of sustaining Na+/K+ homeostasis during glutamate uptake. Astrocytes are genetically adapted to support a constitutive glycolytic phenotype in view of their low activity of APC/C‐Cdh1 (anaphase‐promoting complex/cyclosome/Cdh1), the E3 ubiquitin ligase responsible for the degradation of 6‐phosphofructo‐2‐kinase/fructose‐2,6‐bisphosphatase‐3 (PFKFB3), a pro‐glycolytic enzyme. In contrast to astrocytes, neurons express high APC/C‐Cdh1 activity hence continuously degrading PFKFB3 causing their low glycolytic phenotype. Thus, neurons need an energy source different from glucose. Evidence obtained from cultured cells and in vivo strongly suggest that astrocyte‐released lactate support neuronal functions, both serving as a fuel and, possibly, as a signaling molecule. Thus, astrocytes are metabolically adapted to sustain the bioenergetics status of neurons during neural activity. The stoichiometry of the reactions has been omitted for clarity. Likewise, additional factors involved in these adaptations could not be depicted herein and can be found in the main text.
Paper: Bioenergetics and redox adaptations of astrocytes to neuronal activity. Juan P. Bolaños. J Neurochem. 2016 Oct;139(Suppl Suppl 2):115-125. PMC5018236, F1
Pathway figure: Bioenergetics adaptations of astrocytes to neurotransmission
